RTT103 (SGD:S000002697)
GO-CAM causal activity model. Organism: Saccharomyces cerevisiae S288C.

Annotated activities:
- RTT103 has RNA polymerase II C-terminal domain phosphoserine binding; input RPO21 [PMID 15565157]
- RTT103 has RNA polymerase II C-terminal domain phosphoserine binding [PMID 20818393]
- RTT103 acts in mRNA 3'-end processing [PMID 15565157]
- RTT103 acts in transposable element silencing [PMID 11779788]
Other statements:
- RTT103 (located in chromatin) [PMID 15565157]
- RTT103 (located in site of double-strand break) [PMID 22355353]